Dehydromyodesmone
KEGG compound C09658

## Properties
- Formula: C15H18O2
- Exact mass: 230.1307
- Mol weight: 230.30

## Classification
- Phytochemical compounds > Terpenoids > Sesquiterpenoids (C15) > Others

## Cross-references
- CAS: 39031-29-3
- PubChem: 11848
- ChEBI: 4367
- KNApSAcK: C00003127
- J-GLOBAL: J17.499H
